# cel-miR-273

Organism: Caenorhabditis elegans
Source: miRTarBase
Content: experimentally tested microRNA to target interactions; genes are those of the organism named

Repressed targets with strong evidence (1):
- die-1 (C2H2-type domain-containing protein): GFP reporter assay, Reporter assay;Other (site CUCCCAGUUAGCAACGGGCCC); PMID 15306811
